Dysregulation of nitric oxide signaling pathway and development of cardiovascular disease in CKD patients
Exploring the Interplay Between Kidney Dysfunction and Cardiovascular Disease. Rajesh Yadav, et al. Med Sci (Basel). 2025 Jun;13(2). PMC12195072, F2

Dysregulation of nitric oxide signaling pathway and development of cardiovascular disease in CKD patients. In CKD, the kidney is not functioning properly due to dysregulation of nitric oxide signaling. (A) Dysregulation of nitric oxide inhibits ApoA1 lipoprotein metabolism, and accumulation of HDL causes hyperlipidemia, which inhibits endothelial-dependent relaxation of the blood vessel and causes atherosclerosis. (B) Dysregulation of nitric oxide inhibits sodium ion reabsorption in different parts of the nephron, which causes sodium ion retention and creates volume overload and hypertension. (C) Excess nitric oxide combined with superoxide (O2−) forms peroxynitrite, which causes damage to the myocyte membrane and causes reperfusion-induced myocardial injury. (D) Chronic kidney infection can lead to an accumulation of endotoxins. These endotoxins trigger the release of inflammatory molecules, which in turn stimulate the production of nitric oxide. Nitric oxide can vasodilate and reduce blood pressure(hypotension). This can result in reduced heart function and cause myocardial depression and septic shock
